Regulated entity: NXF2-NXT1 mRNA nuclear export factor complex
Type: complex
Organism: Homo sapiens
Identifier: SIGNOR-C610
Members: NXT1, NXF2

Curated causal relations that act on it:
- NXF2 (Nuclear RNA export factor 2) is a component of NXF2-NXT1 mRNA nuclear export factor complex (complex).
  Evidence (PMID 25628361; Homo sapiens): The NXF1:NXT1 complex (also known as TAP:p15) is a general mRNA nuclear export factor that is conserved from yeast to humans.
- NXT1 (NTF2-related export protein 1) is a component of NXF2-NXT1 mRNA nuclear export factor complex (complex).
  Evidence (PMID 25628361; Homo sapiens): The NXF1:NXT1 complex (also known as TAP:p15) is a general mRNA nuclear export factor that is conserved from yeast to humans.